GW 707
Homo sapiens, Comparative Toxicogenomics Database, MeSH C442817

GW 707 results in increased activity of protein:
- LDLR (PMID 12524230)

GW 707 results in increased expression of mRNA:
- LDLR (PMID 12524230)

Interactions in context:
- OSM protein promotes the reaction [GW 707 results in increased activity of LDLR protein] (PMID 12524230)
- OSM protein promotes the reaction [GW 707 results in increased expression of LDLR mRNA] (PMID 12524230)
- Puromycin inhibits the reaction [GW 707 results in increased expression of LDLR mRNA] (PMID 12524230)
- OSM protein promotes the reaction [GW 707 affects the localization of SREBF2 protein] (PMID 12524230)
